L-phenylalanine degradation in Rhizobium etli (strain CIAT 652)

Class: Amino-acid degradation

Sub-pathway: acetoacetate and fumarate from L-phenylalanine
Step 4 of 6: Homogentisate 1,2-dioxygenase, gene hmgA (RHECIAT_CH0001827), UniProt B3PWZ9, EC 1.13.11.5
  homogentisate + O2 = 4-maleylacetoacetate + H(+) [RHEA:15449]
  Cofactors: Fe cation
  Function: Involved in the catabolism of homogentisate (2,5-dihydroxyphenylacetate or 2,5-OH-PhAc), a central intermediate in the degradation of phenylalanine and tyrosine. Catalyzes the oxidative ring cleavage of the aromatic ring of homogentisate to yield maleylacetoacetate.
  Evidence for the pathway: by sequence model
